# U7 snRNA-associated Sm-like protein LSm11
KEGG ortholog K25592
Symbol: LSM11

[Diseases]
* Aicardi-Goutieres syndrome (H00290)

[Functional classification]
* KEGG Orthology (KO) > Brite Hierarchies > Protein families: genetic information processing > Messenger RNA biogenesis
* Messenger RNA biogenesis > Eukaryotic type > mRNA processing factors > 3' end processing > U7-dependent histone pre-mRNA processing factors

[Genes in model organisms]
* Homo sapiens (human): LSM11
* Mus musculus (house mouse): Lsm11
* Drosophila melanogaster (fruit fly): Lsm11
* Caenorhabditis elegans (nematode): C49H3.4
* Rattus norvegicus (rat): Lsm11
* Danio rerio (zebrafish): lsm11

[Cross-references]
* GO: 0071209

[References]
* Pillai RS et al. Unique Sm core structure of U7 snRNPs: assembly by a specialized SMN complex and the role of a new component, Lsm11, in histone RNA processing. Genes Dev 17:2321-33 (2003) doi:10.1101/gad.274403
